Reaction: 2-oxoglutaramate (MNXM1091725) + NH4(+) (MNXM729302) + H2O2 (MNXM732620) = L-glutamine (MNXM37) + O2 (MNXM735438) + H2O (WATER)
Mass and charge balanced.
Compounds:
- 2-oxoglutaramate (MNXM1091725; chebi:16769), C5H6NO4, charge -1, SMILES NC(=O)CCC(=O)C(=O)[O-]
- NH4(+) (MNXM729302; chebi:28938), H4N, charge 1, SMILES [H][N+]([H])([H])[H]
- H2O2 (MNXM732620; chebi:16240), H2O2, charge 0, SMILES [H]OO[H]
- L-glutamine (MNXM37; chebi:58359), C5H10N2O3, charge 0, SMILES NC(=O)CC[C@H]([NH3+])C(=O)[O-]
- O2 (MNXM735438; chebi:15379), O2, charge 0, SMILES O=O
- H2O (WATER; mnx:WATER), H2O, charge 0, SMILES [H]O[H]

The same reaction in each source database:
- Rhea: L-glutamine + O2 + H2O = 2-oxoglutaramate + H2O2 + NH4(+)
- SABIO-RK: H2O + L-Glutamine + O2 = NH3 + H2O2 + 2-Oxoglutaramate

Names: L-amino-acid oxidase
EC numbers: 1.4.3.2 (L-amino-acid oxidase)
Source identifiers: Rhea 61260, SABIO-RK 9999
MetaNetX MNXR134183
